Pathway figure: Conceptual model of viral integration
Paper: Molecular mechanisms of HPV mediated neoplastic progression. Rashmirani Senapati, et al. Infect Agent Cancer. 2016;11:59. PMC5123406, F1
Automatic matches of the figure's words to Homo sapiens gene names (unchecked): ATM, ATR, RAD51, BPI, BRD4

Caption: Conceptual model of viral integration. 1. Induction of DSB by ROS/NOS/Viral protein 2. DNA damage induces DDR (DNA damage response), ATM/ATR and P53 get activated to repair the damage. 3. HPV oncogenes deactivate the normal function of DDR molecules and DNA damage failed to be recognized. E7 degrades claspins and attenuate DNA damage checkpoints, while E6 degrades p53 and base excision repair gets suppressed so that the genomic DNA remains unrepaired and cell cycle proceeds. 4. Virus utilizes the DDR machinery for its replication which increases the availability of episomal DNA for integration. Breaks in the circular viral DNA may occur due to replication stress. 5. Virus and host genome come to a close proximity mediated by the BRD4-E2 complex. 6. Fusion between host and viral genome is accomplished either by Nonhomologous mediated end joining or homologous recombination repair pathway
